Reaction: omega-(methylthio)alkyl-glucosinolate,NADPH:oxygen S-oxidoreductase
KEGG reaction R11804

## Equation
omega-(Methylthio)alkyl-glucosinolate + NADPH + H+ + Oxygen <=> omega-(Methylsulfinyl)alkyl-glucosinolate + NADP+ + H2O

## Compounds
* H2O (C00001, H2O)
* NADPH (C00005, C21H30N7O17P3)
* NADP+ (C00006, C21H29N7O17P3)
* Oxygen (C00007, O2)
* H+ (C00080, H)
* omega-(Methylthio)alkyl-glucosinolate (C21691, C10H19NO9S3(CH2)n)
* omega-(Methylsulfinyl)alkyl-glucosinolate (C21692, C10H19NO10S3(CH2)n)

## Substrate-product pairs
* omega-(Methylthio)alkyl-glucosinolate / omega-(Methylsulfinyl)alkyl-glucosinolate (RC03500)

## Enzymes
* aliphatic glucosinolate S-oxygenase (EC 1.14.13.237)

## Cross-references
* RHEA: 42211
